A biochemical reaction

Equation:
4-Hydroxy-2-quinolinecarboxylic acid + Oxygen + NADPH + H+ <=> 7,8-Dihydro-7,8-dihydroxykynurenate + NADP+

Compounds:
- NADPH (C00005, C21H30N7O17P3)
- NADP+ (C00006, C21H29N7O17P3)
- Oxygen (C00007, O2)
- H+ (C00080, H)
- 7,8-Dihydro-7,8-dihydroxykynurenate (C01249, C10H9NO5)
- 4-Hydroxy-2-quinolinecarboxylic acid (C01717, C10H7NO3)

Substrate-product pairs:
- NADPH / NADP+ (RC00001)
- 7,8-Dihydro-7,8-dihydroxykynurenate / 4-Hydroxy-2-quinolinecarboxylic acid (RC00091)

Pathways:
- Tryptophan metabolism (map00380)

The reaction described above: kynurenate:oxygen oxidoreductase (hydroxylating)
KEGG reaction R03440

Enzymes:
- kynurenine 7,8-hydroxylase (EC 1.14.99.2)

Comment:
- NADH (see R03439)
